Gab3 (MGI:MGI:2387324)
Organism: Mus musculus
Type: Gene Ontology causal activity model

Annotated activities:
- Gab3 acts causally upstream of or within macrophage differentiation [PMID 11739737]
- Gab3 has protein binding; input Lyn [PMID 11739737]
- Gab3 has protein binding; input Ptpn11 [PMID 11739737]
- Gab3 has protein binding; input Grb2 [PMID 11739737]
Other statements:
- Gab3 has no recorded location [GO_REF:0000015]